MNXR118526: 2-hydroxyacyl-CoA lyase

Reaction: 2-hydroxy-3-methylhexadecanoyl-CoA (MNXM6714) = 2-methylpentadecanal (MNXM6737) + formyl-CoA (MNXM738242)
Mass and charge balanced.
Compounds:
- 2-hydroxy-3-methylhexadecanoyl-CoA (MNXM6714; chebi:58784), C38H64N7O18P3S, charge -4, SMILES CCCCCCCCCCCCCC(C)C(O)C(=O)SCCNC(=O)CCNC(=O)[C@H](O)C(C)(C)COP(=O)([O-])OP(=O)([O-])OC[C@H]1O[C@@H](N2C=NC3=C2N=CN=C3N)[C@H](O)[C@@H]1OP(=O)([O-])[O-]
- 2-methylpentadecanal (MNXM6737; chebi:49190), C16H32O, charge 0, SMILES CCCCCCCCCCCCCC(C)C=O
- formyl-CoA (MNXM738242; chebi:57376), C22H32N7O17P3S, charge -4, SMILES CC(C)(COP(=O)([O-])OP(=O)([O-])OC[C@H]1O[C@@H](N2C=NC3=C2N=CN=C3N)[C@H](O)[C@@H]1OP(=O)([O-])[O-])[C@@H](O)C(=O)NCCC(=O)NCCSC=O
EC numbers: 4.1.2; 4.1.2.63 (2-hydroxyacyl-CoA lyase); 4.1.2.n2 (Transferred entry: 4.1.2.63)

The same reaction in each source database:
- MetaCyc RXN-14105: 2-hydroxy-3-methylhexadecanoyl-CoA = 2-methylpentadecanal + formyl-CoA
- Rhea 25379: 2-hydroxy-3-methylhexadecanoyl-CoA = 2-methylpentadecanal + formyl-CoA
- SABIO-RK 14308: 2-Hydroxy-3-methylhexadecanoyl-CoA = Formyl-CoA + 2-Methylpentadecanal
- ModelSEED rxn48171: 2-hydroxy-3-methylhexadecanoyl-CoA = Formyl-CoA + 2-methylpentadecanal
